Ortholog: microRNA 30
KEGG ortholog K17110
Symbol: MIR30

## Pathways
  MicroRNAs in cancer (map05206)

## Functional classification
  KEGG Orthology (KO) > Brite Hierarchies > Protein families: signaling and cellular processes > Exosome
  KEGG Orthology (KO) > Brite Hierarchies > RNA family > Non-coding RNAs
  Exosome > Exosomal RNA > Exosomal RNA of breast milk
  Exosome > Exosomal RNA > Exosomal RNA of hepatic cancer cells
  Exosome > Exosomal RNA > Exosomal RNA of lung cancer cells
  Non-coding RNAs > Other eukaryotic RNA > Micro RNA

## Genes in model organisms
  Homo sapiens (human): MIR30A, MIR30B, MIR30C1, MIR30C2, MIR30D, MIR30E
  Mus musculus (house mouse): Mir30a, Mir30b, Mir30c-1, Mir30d, Mir30e, Mir30c-2
  Rattus norvegicus (rat): Mir30c1, Mir30d, Mir30a, Mir30c2, Mir30e, Mir30b
  Danio rerio (zebrafish): dre-mir-30b, dre-mir-30c, mir30d, mir30e-2, mir30a

## References
  Yu F et al. Mir-30 reduction maintains self-renewal and inhibits apoptosis in breast tumor-initiating cells. Oncogene 29:4194-204 (2010) doi:10.1038/onc.2010.167
  Zhao H et al. miR-30b regulates migration and invasion of human colorectal cancer via SIX1. Biochem J 460:117-25 (2014) doi:10.1042/BJ20131535
  Poudel S et al. Sulfuretin-induced miR-30C selectively downregulates cyclin D1 and D2 and triggers cell death in human cancer cell lines. Biochem Biophys Res Commun 431:572-8 (2013) doi:10.1016/j.bbrc.2013.01.012
